EC 1.14.14.76: ent-isokaurene C2/C3-hydroxylase (BRENDA)
Reaction: ent-isokauren-2beta-ol + O2 + [reduced NADPH-hemoprotein reductase] = ent-isokaurene-2beta,3beta-diol + [oxidized NADPH-hemoprotein reductase] + H2O
Class: Oxidoreductases > Acting on paired donors, with incorporation or reduction of molecular oxygen > With reduced flavin or flavoprotein as one donor, and incorporation of one atom of oxygen into the other donor
Synonyms: CYP71Z6, EC 1.14.13.143, ent-isokaurene C2-hydroxylase, ent-isokaurene C2-hydroxylase-like, Os03g0594100
BRENDA pathways: diterpene phytoalexins precursors biosynthesis

Protein:
- Oryza sativa [Wu 2011]
- CYP71Z6 (A3A871); Oryza sativa Japonica Group [Kitaoka 2015]
- Os03g0594100 (Q851G2); Oryza sativa Japonica Group [Li 2018]

Natural substrates and products:
- CYP71Z6 catalyzes the production of 2alpha,3alpha-dihydroxy-ent-isokaurene via 2alpha-hydroxy-ent-isokaurene; Oryza sativa Japonica Group [Kitaoka 2015]
- ent-isokauren-2beta-ol + O2 + [reduced NADPH-hemoprotein reductase] -> ent-isokaurene-2beta,3beta-diol + [oxidized NADPH-hemoprotein reductase] + H2O; Oryza sativa Japonica Group [Kitaoka 2015]
- ent-isokaurene + 2 O2 + 2 [reduced NADPH-hemoprotein reductase] -> ent-isokaurene-2beta,3beta-diol + 2 [oxidized NADPH-hemoprotein reductase] + 2 H2O; Oryza sativa Japonica Group [Li 2018]
- ent-isokaurene + O2 + [reduced NADPH-hemoprotein reductase] -> ent-isokauren-2beta-ol + [oxidized NADPH-hemoprotein reductase] + H2O; Oryza sativa Japonica Group [Kitaoka 2015]

Substrates and products:
- the enzyme does not react with ent-cassadiene; Oryza sativa [Wu 2011]
- ent-isokaurene + [reduced NADPH-hemoprotein reductase] + O2 => ent-2alpha-hydroxyisokaurene + [oxidized NADPH-hemoprotein reductase] + H2O; Oryza sativa [Wu 2011]

Cofactors:
- cytochrome P450; Oryza sativa Japonica Group [Li 2018]

KM:
- 0.012 mM for ent-isokaurene (pH and temperature not specified in the publication); Oryza sativa [Wu 2011]

kcat:
- 0.01 s-1 for ent-isokaurene (pH and temperature not specified in the publication); Oryza sativa [Wu 2011]

Function:
- determination of chlorophyll content in flag leaves in wild-type and mutant plants; Oryza sativa Japonica Group [Li 2018]
- malfunction (the mutation of Os03g0594100 can be related to the biosynthesis of gibberellins, indole acetic acids, ethylene, resveratrol, thus resulting in dysfunction of the chloroplast and the decrease of chlorophyll content); Oryza sativa Japonica Group [Li 2018]
- metabolism (the enzyme acts as a C2-hydroxylase involved in a latter step of phytocassane biosynthesis); Oryza sativa [Wu 2011]
- physiological function (rice photoperiod-thermo-sensitive genic male sterile line W01S carrying a mutation in enzyme ent-isokaurene C2-hydroxylase-like shows seedling-specific green-revertible albino leaf from the first to the fourth leaf with recessive heredity of this phenotype); Oryza sativa Japonica Group [Li 2018]

Localisation:
- chloroplast; Oryza sativa Japonica Group [Li 2018]

Source tissue:
- seedling; Oryza sativa Japonica Group [Li 2018]

Variants:
- creation of a photoperiod-thermo-sensitive genic male sterile (PTGMS) line with seedling-specific green-revertible albino leaf mutant W01S, mutation of candidate gene Os03g0594100 (ent-isokaurene C2-hydroxylase-like) in W01S can be related to the biosynthesis of gibberellins, indole acetic acids, ethylene; Oryza sativa Japonica Group [Li 2018]

Cloning:
- expressed in Escherichia coli C41 cells; Oryza sativa [Wu 2011]
- gene Os03g0594100, gene mapping and candidate gene analysis, quantitative real-time PCR enzyme expression analysis; Oryza sativa Japonica Group [Li 2018]

Names used:
- CYP71Z6; Oryza sativa [Wu 2011]
- ent-isokaurene C2-hydroxylase-like; Oryza sativa Japonica Group [Li 2018]
- Os03g0594100; Oryza sativa Japonica Group [Li 2018]

References:
[Wu 2011] Wu, Y.; Hillwig, M.L.; Wang, Q.; Peters, R.J. Parsing a multifunctional biosynthetic gene cluster from rice: Biochemical characterization of CYP71Z6 & 7 (2011), FEBS Lett., 585, 3446-3451.
[Kitaoka 2015] Kitaoka, N.; Wu, Y.; Xu, M.; Peters, R.J. Optimization of recombinant expression enables discovery of novel cytochrome P450 activity in rice diterpenoid biosynthesis (2015), Appl. Microbiol. Biotechnol., 99, 7549-7558 .
[Li 2018] Li, X.; He, Y.; Yang, J.; Jia, Y.; Zeng, H. Gene mapping and transcriptome profiling of a practical photo-thermo-sensitive rice male sterile line with seedling-specific green-revertible albino leaf (2018), Plant Sci., 266, 37-45 .